Dectin-1 Regulates IL-10 Production via a MSK1/2 and CREB Dependent Pathway and Promotes the Induction of Regulatory Macrophage Markers
Dectin-1 Regulates IL-10 Production via a MSK1/2 and CREB Dependent Pathway and Promotes the Induction of Regulatory Macrophage Markers. Suzanne E. Elcombe, et al. PLoS One. 2013;8(3):e60086. PMC3606242, Figure 12

Dectin-1 is activated by complex β-glucan containing particles that induce clustering of dectin-1 at the membrane and formation of a phagocytic synapse. This leads to Syk recruitment to the ITAM like sequence in the cytoplasmic domain of dectin-1. Syk then mediates the activation of downstream signaling including the ERK1/2 and p38α MAPK cascades. Both ERK1/2 and p38α phosphorylate and activate the protein kinases MSK1 and 2. These in turn phosphorylate CREB on the IL-10 gene promoter, which stimulates IL-10 mRNA transcription. In addition, ERK1/2 also activate a MSK and p38 independent pathway that inhibits IL-10 mRNA transcription. The identity of this pathway is not clear. In addition to the ERK1/2 and p38α pathways shown dectin-1 also activates NFκB that likely also plays a role in inducing IL-10 transcription.

Candidate Homo sapiens genes, from OCR of the figure and alias matching: CREB3L4, ATF1, MAPK1, CREB3L3, CREM, ATF2, MAPK3, CREB5, IL10, CREB3L2, SYK, RPS6KA5, CREB3L1, CREB1, CLEC7A, RPS6KA4, CREB3
